MNXR203909: reaction in the MetaNetX namespace

Reaction: D-glucuronate (MNXM1105765) + 2-Hydroxycarbamazepine (MNXM5471) = 2-Hydroxy Carbamazepine Glucuronide (MNXM1560263) + H2O (WATER)
Mass and charge balanced.
Compounds:
- D-glucuronate (MNXM1105765; chebi:58720), C6H9O7, charge -1, SMILES O=C([O-])[C@H]1OC(O)[C@H](O)[C@@H](O)[C@@H]1O
- 2-Hydroxycarbamazepine (MNXM5471; chebi:80596), C15H12N2O2, charge 0, SMILES NC(=O)N1C2=C(C=CC=C2)C=CC2=C1C=CC(O)=C2
- 2-Hydroxy Carbamazepine Glucuronide (MNXM1560263; vmhM:2oh_cbz_glc), C21H19N2O8, charge -1, SMILES [H]/N=C(/O)N1C2=CC=CC=C2C=CC2=CC(O[C@@H]3O[C@H](C(=O)[O-])[C@@H](O)[C@H](O)[C@H]3O)=CC=C21
- H2O (WATER; mnx:WATER), H2O, charge 0, SMILES [H]O[H]

The same reaction in each source database:
- VMH 2OH_CBZ_GLC_GLCAASE: Water + 2-Hydroxy Carbamazepine Glucuronide => D-glucuronate + 2-Hydroxycarbamazepine
- VMH 2OH_CBZ_GLC_GLCAASEe: Water + 2-Hydroxy Carbamazepine Glucuronide => D-glucuronate + 2-Hydroxycarbamazepine
- VMH 2OH_CBZ_GLC_GLCAASEepp: Water + 2-Hydroxy Carbamazepine Glucuronide => D-glucuronate + 2-Hydroxycarbamazepine
